Curated chemical-gene interactions, Comparative Toxicogenomics Database
Organism: Phalacrocorax carbo

The compound results in increased expression of mRNA:
- CYP1A4, CYP1A5 (PMID 16679348)

Compound: 1,2,3,4,7,8-hexachlorodibenzodioxin (MeSH C078219)
